Compound: 1-Hexadecanoyl-2-(9Z-octadecenoyl)-sn-glycerol
KEGG compound C13861

Properties:
* Formula: C37H70O5
* Exact mass: 594.5223
* Mol weight: 594.95

Classification:
* Lipids > GL  Glycerolipids > GL02 Diradylglycerols > GL0201 Diacylglycerols

Cross-references:
* PubChem: 854106
* ChEBI: 75466
* LIPIDMAPS: LMGL02010006
* NIKKAJI: J67.984D
